Candidate Homo sapiens genes, from OCR of the figure and alias matching: FADD, FAS, APAF1, BAX, BAD, PTEN

Caption: Molecular pathways of apoptosis regulate by LA. (A) LA triggers mitochondrial pathway through inhibition of survival pathways, for example (1) downregulation of ERK1/2 by PPARγ, and (2) Akt/GSK-3β inhibition by PTEN activation. Moreover, (3) LA causes oxidative stress by massive ROS accumulation and GSH decrease. Likewise, (4) LA generates accumulation of intracellular Ca2+, and expression of the UPR-associated genes (CHOP, GRP78, and GRP94), (5) downregulation of the PGE2 production and telomerase activity through suppressing COX-2 and hTERT expression. (6) All these events cause loss of mitochondrial membrane potential, increase in the Bax and Bad expression, and downregulate expression of Bcl-2, producing MOMP and promote the release of cytochrome c from the mitochondria, causing activation of caspase-9 and caspase-3, and decreasing ATP level. (7) Additionally, other studies demonstrated the upregulation of p21 and p53 mRNA. (B) (8) Regarding extrinsic pathway LA increases FAS and caspase-8 levels. LA: Linoleic Acid. ERK1/2: Extracellular signal-regulated protein kinases 1 and 2. PPARγ: Peroxisome proliferator-activated receptor-gamma. Akt: Protein kinase B. GSK-3β: Glycogen Synthase Kinase 3 Beta. PTEN: Phosphatase and tensin homolog. ROS: Reactive oxygen species. GSH: Glutathione. UPR: Unfolded protein response. CHOP: C/EBP Homologous Protein. GRP78: Glucose-Regulated Protein 78. GRP94: Glucose-Regulated Protein 94. PGE2: Prostaglandin E2. COX-2: Cyclooxygenase 2. hTERT: Telomerase reverse transcriptase. Bax: Bcl-2 Associated X-protein. Bad: Bcl-2 associated agonist of cell death. Bcl-2: B-cell lymphoma 2. MOMP: Mitochondrial outer membrane permeabilization. ATP: Adenosine triphosphate. p21: Cyclin-dependent kinase inhibitor 1A. p53: Tumor protein P53. FAS: Fas cell surface death receptor.
Paper: The Involvement of Polyunsaturated Fatty Acids in Apoptosis Mechanisms and Their Implications in Cancer. Mayra Montecillo-Aguado, et al. Int J Mol Sci. 2023 Jul;24(14):11691. PMC10380946, F5
Pathway figure: Involvement of Polyunsaturated Fatty Acids in Apoptosis Mechanisms and Their Implications in Cancer
